Left side:
- (5Z,8Z,11Z,14Z)-eicosatetraenoyl-CoA [arachidonoyl-CoA(4−)]: CHEBI:57368; formula C41H62N7O17P3S, charge -4; SMILES CCCCC/C=C\C/C=C\C/C=C\C/C=C\CCCC(=O)SCCNC(=O)CCNC(=O)[C@H](O)C(C)(C)COP(=O)([O-])OP(=O)([O-])OC[C@H]1O[C@@H](n2cnc3c(N)ncnc32)[C@H](O)[C@@H]1OP(=O)([O-])[O-]
- H2O [water]: CHEBI:15377; formula H2O, charge 0; SMILES O
Right side:
- S-(5Z,8Z,11Z,14Z-eicosatetraenoyl)-4'-phosphopantetheine [S-arachidonoyl-4'-phosphopantetheine(2−)]: CHEBI:156554; formula C31H51N2O8PS, charge -2; SMILES CCCCC/C=C\C/C=C\C/C=C\C/C=C\CCCC(=O)SCCNC(=O)CCNC(=O)[C@H](O)C(C)(C)COP(=O)([O-])[O-]
- adenosine 3',5'-bisphosphate [adenosine 3',5'-bismonophosphate(4−)]: CHEBI:58343; formula C10H11N5O10P2, charge -4; SMILES Nc1ncnc2c1ncn2[C@@H]1O[C@H](COP(=O)([O-])[O-])[C@@H](OP(=O)([O-])[O-])[C@H]1O
- 2 x H(+) [hydron]: CHEBI:15378; formula H, charge 1; SMILES [H+]
Reaction SMILES (left to right): CCCCC/C=C\C/C=C\C/C=C\C/C=C\CCCC(=O)SCCNC(=O)CCNC(=O)[C@H](O)C(C)(C)COP(=O)([O-])OP(=O)([O-])OC[C@H]1O[C@@H](N2C=NC3=C2N=CN=C3N)[C@H](O)[C@@H]1OP(=O)([O-])[O-].[H]O[H]>>CCCCC/C=C\C/C=C\C/C=C\C/C=C\CCCC(=O)SCCNC(=O)CCNC(=O)[C@H](O)C(C)(C)COP(=O)([O-])[O-].NC1=NC=NC2=C1N=CN2[C@@H]1O[C@H](COP(=O)([O-])[O-])[C@@H](OP(=O)([O-])[O-])[C@H]1O.[H+].[H+]
Status: approved, chemically balanced.

Enzymes curated in Swiss-Prot (7 proteins, 6 organisms):
- Homo sapiens (Human): FITM2, Acyl-coenzyme A diphosphatase FITM2 (Q8N6M3; physiological direction left-to-right; experimental; PMID:32915949)
- Bos taurus (Bovine): FITM2, Acyl-coenzyme A diphosphatase FITM2 (A4IFN5; physiological direction left-to-right; by sequence model)
- Mus musculus (Mouse): Fitm2, Acyl-coenzyme A diphosphatase FITM2 (P59266; physiological direction left-to-right; by sequence model)
- Saccharomyces cerevisiae (strain ATCC 204508 / S288c) (Baker's yeast): SCS3, Acyl-coenzyme A diphosphatase SCS3 (P53012; physiological direction left-to-right; by sequence model); YFT2, Acyl-coenzyme A diphosphatase YFT2 (Q06676; physiological direction left-to-right; by sequence model)
- Schizosaccharomyces pombe (strain 972 / ATCC 24843) (Fission yeast): fit1, Acyl-coenzyme A diphosphatase fit1 (Q9HGM4; physiological direction left-to-right; by sequence model)
- Sus scrofa (Pig): FITM2, Acyl-coenzyme A diphosphatase FITM2 (B2LYG4; physiological direction left-to-right; by sequence model)

Literature: PMID:32915949

These participants make up RHEA:65568: (5Z,8Z,11Z,14Z)-eicosatetraenoyl-CoA + H2O = S-(5Z,8Z,11Z,14Z-eicosatetraenoyl)-4'-phosphopantetheine + adenosine 3',5'-bisphosphate + 2 H(+)
Gene Ontology function: GO:0010945 coenzyme A diphosphatase activity
Specific form of: an acyl-CoA + H2O = an acyl-4'-phosphopantetheine + adenosine 3',5'-bisphosphate + 2 H(+) (RHEA:50044)
